PR:P31750
Mus musculus, iPTMnet

Note: the organism is that of the substrates

Substrates (phosphorylation sites) (1):
- Twist1 (twist basic helix-loop-helix transcription factor 1): S127 (PRO); T125 (PRO); PMID 21559426
